KE4 : Uncoupling, eNOS leads to increased，Vascular endothelial dysfunction
Key event relationship 3023, AOP-Wiki
Upstream event: KE4 : Uncoupling, eNOS
Downstream event: increased，Vascular endothelial dysfunction

Part of:
- The AOP framework on ROS-mediated oxidative stress induced vascular disrupting effects (AOP 511)